A KEGG ortholog group

## Reactions catalysed
Benzyl alcohol + 2 Oxidized ferredoxin + H2O <=> Toluene + Oxygen + 2 Reduced ferredoxin + 2 H+ (R02550)
Toluene + Oxygen + NADPH + H+ <=> 3-Cresol + NADP+ + H2O (R03562)
Toluene + NADH + H+ + Oxygen <=> 4-Cresol + NAD+ + H2O (R05666)

## Pathways
Toluene degradation (map00623)
Metabolic pathways (map01100)
Microbial metabolism in diverse environments (map01120)
Degradation of aromatic compounds (map01220)

## Modules
Toluene degradation, toluene => benzoate (M00538)

## Functional classification
Enzymes > 1. Oxidoreductases > 1.14  Acting on paired donors, with incorporation or reduction of molecular oxygen > 1.14.13  With NADH or NADPH as one donor, and incorporation of one atom of oxygen into the other donor > 1.14.13.236  toluene 4-monooxygenase

The ortholog described above: toluene monooxygenase system protein E
KEGG ortholog K15764
Symbol: tmoE, tbuA2, touE
EC: 1.14.13.236, 1.14.13.-

## References
Yen KM et al. Cloning and characterization of a Pseudomonas mendocina KR1 gene cluster encoding toluene-4-monooxygenase. J Bacteriol 173:5315-27 (1991) PMID:1885512
Yen KM and Karl MR. Identification of a new gene, tmoF, in the Pseudomonas mendocina KR1 gene cluster encoding toluene-4-monooxygenase. J Bacteriol 174:7253-61 (1992) PMID:1429451
